Pax8 (MGI:MGI:97492)
GO-CAM causal activity model. Organism: Mus musculus.

Annotated activities:
- Pax8 has DNA-binding transcription factor activity [PMID 10197584]
- Pax8 acts causally upstream of or within cell differentiation (occurs in thyroid gland right lobe colloid-filled follicles; results in acquisition of features of follicle cell of egg chamber) [PMID 9590297]
- Pax8 acts causally upstream of or within thyroid gland development [PMID 11773436]
- Pax8 acts causally upstream of or within regulation of DNA-templated transcription [PMID 10197584]
- Pax8 acts causally upstream of or within cell differentiation (occurs in thyroid gland left lobe colloid-filled follicles; results in acquisition of features of follicle cell of egg chamber) [PMID 9590297]
- Pax8 acts causally upstream of or within metanephros development (results in development of pronephros) [PMID 12435636]
- Pax8 acts causally upstream of or within thyroid gland development (results in development of thyroid gland left lobe colloid-filled follicles) [PMID 9590297]
- Pax8 acts causally upstream of or within positive regulation of transcription by RNA polymerase II [PMID 9214635]
- Pax8 acts causally upstream of or within thyroid gland development (results in development of thyroid gland right lobe colloid-filled follicles) [PMID 9590297]
- Pax8 acts causally upstream of or within animal organ morphogenesis [PMID 10197584]
Other statements:
- Pax8 (located in nucleus (part of thyroid gland follicle)) [PMID 19010321]
- Pax8 (located in nucleus (part of thyroid gland)) [PMID 19010321]
- Pax8 (part of transcription regulator complex) [PMID 10197584]